Organism: Homo sapiens
Source: UniProt tissue, tissue

Members (6):
1. CLN3, DNM2, FGD4, INSR, LAMA2, NF1

Category: Peripheral nerve